Neural progenitor-specific SWI/SNF ATP-dependent chromatin remodeling complex, ARID1B-SMARCA4 variant
Organism: Mus musculus
Complex Portal accession: CPX-1255
Also called: neural progenitor-specific BAF ATP-dependent chromatin remodeling complex; neural progenitor-specific SWI/SNF ATP-dependent chromatin remodelling complex; neural progenitor-specific SWI/SNF complex; neural progenitor-specific SWItch/Sucrose Non-Fermentable complex; neural progenitor-specific BAF complex; neural progenitor-specific BRG1-associated factors complex; neural progenitor-specific BRM-associated factors complex; neural progenitor-specific mSWI/SNF complex; npBAF complex

An ATP-dependent chromatin remodeling complex which is recruited to tissue- and lineage-specific promoters and enhancers of target genes and then alters chromatin structure. The precise process is undefined but the complex appears to reduce the superhelicity of the promoter region DNA around nucleosomes and may produce short DNA loops that are detached from the the nucleosomes, enabling access to the promoter region for a range of transcription factors and the pre-initiation complex (PIC). The complex also plays a role in double-strand break and nucleotide excision repair mechanisms and in the decatenation of newly replicated sister chromatids, a requirement for proper chromosome segregation during mitosis. Also targeted to chromatin by phosphatidylinositol-4,5-bisphosphate which promotes the complex binding to actin filaments. The complex additionally interacts with a range of nuclear receptors and the vitamin D receptor (Vdr, P48281) via Smarcd subunits. The neural progenitor-specific SWI/SNF complex is critical for self-renewal, maintenance and pluripotency of neural progenitor stem cells by selectively activating or repressing its target genes. In this variant of the complex transcriptional activation is probably driven by the presence of the Arid1b subunit. Removes Polycomb repressive complex 1 and 2 (PRC1 & PRC2) resulting in promoter activation via deubiquitination of H2AK119 and demethylation of H3K27. Activates, among others, transcription of oestrogen-responsive genes, glucocorticoid receptor-dependent genes and genes activating the Notch-signalling pathway. The neural progenitor-specific SWI/SNF complex is critical for self-renewal, maintenance and pluripotency of neural progenitor stem cells by selectively activating or repressing its target genes. In this variant of the complex transcriptional activation is probably driven by the presence of the ARID1B subunit. Removes Polycomb repressive complex 1 and 2 (PRC1 & PRC2) resulting in promoter activation via deubiquitination of H2AK119 and demethylation of H3K27. Activates, among others, transcription of oestrogen-responsive genes, glucocorticoid receptor-dependent genes and genes activating the Notch-signalling pathway. During neural development a switch from a progenitor to a post-mitotic chromatin remodeling mechanism occurs as neurons exit the cell cycle and become committed to their adult state. This process requires a switch of two subunits: Actl6a is replaced by Actl6b (Q99MR0) and PHF10 replaced by Dpf1 (Q9QX66) or Dpf3 (P58269) in neuron-specific SWI/SNF complexes. The SWI/SNF complexes have been reported as consisting of 8 to 14 subunits. Although similar in function to the embryonic stem cell-specific SWI/SNF complex the composition of the neural progenitor-specific SWI/SNF complexes is more similar to the standard SWI/SNF complexes. It is likely that the two ATPases, Smarca2/Brm (CPX-1254) and Smarca4/Brg1 (this complex) do not co-occur in the same complex. Smarcd1 (Baf60a) and Smarcd3 (Baf60c) also may not co-occur. It is not clear yet if Dpf2/Baf45d (Q61103) is a member of the neural progenitor-specific SWI/SNF complex. Mutations in several subunits affect tissue and developmental processes such as nervous system and cardiac development and maintenance of pluripotency resulting in tumorigenesis or the development of intellectual disorders.

Properties: MW approximately 2 MDa. May contain 2 instances of each subunit as calculated total MW for all subunits is approximately 1 MDa. While the complex is recruited to chromatin by lineage-specific transcription factors it also binds directly to the DNA via several of its subunits, such as Arid1b, Smarcb1 and Smarce1. Smarce1 also has DNA binding-bending activity.

Gene Ontology: regulation of transcription from RNA polymerase II promoter (GO:0006357); double-stranded DNA binding (GO:0003690); regulation of mitotic metaphase/anaphase transition (GO:0030071); chromatin (GO:0000785); chromatin remodeling (GO:0006338); ATP binding (GO:0005524); ATPase activity (GO:0016887); phosphatidylinositol-4,5-bisphosphate binding (GO:0005546); positive regulation of cell differentiation (GO:0045597); DNA binding, bending (GO:0008301); regulation of G0 to G1 transition (GO:0070316); regulation of G1/S transition of mitotic cell cycle (GO:2000045); positive regulation of double-strand break repair (GO:2000781); regulation of nucleotide-excision repair (GO:2000819); npBAF complex (GO:0071564); ATPase-dependent chromatin remodeler activity (GO:0140658)

Components:
Arid1b (UniProt E9Q6R4)
Smarce1 (SWI/SNF-related matrix-associated actin-dependent regulator of chromatin subfamily E member 1, UniProt O54941)
Actb (Actin, cytoplasmic 1, UniProt P60710)
Smarcc1 (SWI/SNF complex subunit SMARCC1, UniProt P97496)
Smarca4 (SWI/SNF-related matrix-associated actin-dependent regulator of chromatin subfamily A member 4, UniProt Q3TKT4)
Smarcd1 (SWI/SNF-related matrix-associated actin-dependent regulator of chromatin subfamily D member 1, UniProt Q61466)
Smarcd3 (SWI/SNF-related matrix-associated actin-dependent regulator of chromatin subfamily D member 3, UniProt Q6P9Z1)
Smarcc2 (SWI/SNF complex subunit SMARCC2, UniProt Q6PDG5)
Phf10 (PHD finger protein 10, UniProt Q9D8M7)
Smarcb1 (SWI/SNF-related matrix-associated actin-dependent regulator of chromatin subfamily B member 1, UniProt Q9Z0H3)
Actl6a (Actin-like protein 6A, UniProt Q9Z2N8)

EC: 3.6.4
Evidence: biological system reconstruction evidence based on inference from background scientific knowledge used in manual assertion (ECO:0005547)
References: PMID 12620226, PMID 23644491, PMID 11073988, PMID 9843504, PMID 28408647, PMID 10884406, PMID 9845365, PMID 11790558, PMID 18809673, PMID 28695822